Regulator: SMO
Type: protein
Organism: Homo sapiens
Identifier: Q99835
Protein name: Protein smoothened

Targets:
SMO up-regulates the activity of GATA2 (indirect). PMID 16399502
SMO up-regulates the activity of GATA3. PMID 17139329
SMO up-regulates ARRB1 by binding. PMID 23074268, PMID 15618519
SMO up-regulates ARRB2 by binding. PMID 23074268, PMID 15618519
SMO up-regulates CXCL1 by binding. PMID 16885213
SMO up-regulates GNAI1 by binding. PMID 23074268, PMID 16885213
SMO up-regulates the activity of GNAI2 by binding. PMID 16885213, PMID 23074268
SMO up-regulates GNAI3 by binding. PMID 23074268, PMID 16885213
SMO up-regulates GNAT1 by binding. PMID 16885213, PMID 23074268
SMO up-regulates GNAT2 by binding. PMID 16885213, PMID 23074268
SMO up-regulates GNB1 by binding. PMID 23074268, PMID 16885213
SMO up-regulates GNB2 by binding. PMID 16885213, PMID 23074268
SMO up-regulates GNB3 by binding. PMID 16885213, PMID 23074268, PMID 17251915
SMO up-regulates GNG12 by binding. PMID 17251915
SMO up-regulates GNG2 by binding. PMID 23074268, PMID 16885213
SMO up-regulates GNG3 by binding. PMID 16885213, PMID 23074268
SMO up-regulates GNGT1 by binding. PMID 16885213
SMO up-regulates STK36 by binding. PMID 17089004
SMO up-regulates TIAM1 by binding. PMID 23074268, PMID 20654717
SMO down-regulates the activity of SUFU by binding. PMID 22114142
SMO up-regulates FYN by phosphorylation. PMID 18455992, PMID 23074268
SMO up-regulates SRC by phosphorylation. PMID 18455992
SMO up-regulates the activity of KIF7 by relocalization. PMID 19666503
SMO down-regulates the activity of GPR161 by relocalization (indirect). PMID 23332756
SMO up-regulates the quantity of MAG by transcriptional regulation (indirect). PMID 27639396
SMO up-regulates the quantity of MAL by transcriptional regulation (indirect). PMID 35082605
SMO up-regulates the quantity of MBP by transcriptional regulation (indirect). PMID 35082605
SMO up-regulates the quantity of OPALIN by transcriptional regulation (indirect). PMID 35082605
SMO increases the expression of TIMP3 by transcriptional regulation (indirect). PMID 28709001